Reaction: 3 PMF [side 1] + Plastoquinol [side 1] + NADP(+) [side 2] = 3 PMF [side 2] + Plastoquinone [side 1] + NADPH [side 2]
Not balanced or not checked. Transport between compartments.

The same reaction in each source database:
- BiGG: Nicotinamide adenine dinucleotide phosphate [cytosol] + 3 H+ [periplasm] + Plastoquinol [periplasm] = 4 H+ [cytosol] + Nicotinamide adenine dinucleotide phosphate - reduced [cytosol] + Plastoquinone [periplasm]
- BiGG: Nicotinamide adenine dinucleotide phosphate [cytosol] + 3 H+ [u] + Plastoquinol [u] = 4 H+ [cytosol] + Nicotinamide adenine dinucleotide phosphate - reduced [cytosol] + Plastoquinone [u]

Names: NAD(P)H dehydrogenase (plastoquinone-8 & 3 protons) (periplasm); NAD(P)H dehydrogenase (plastoquinone-8 & 3 protons) (tilacoide)

Source identifiers: BiGG NDH1_1p, BiGG NDH1_1u
MetaNetX MNXR101922
